mitochondrial tRNA modification C34 to 5-formylcytidine (Dmel)
Organism: Drosophila melanogaster
Type: Gene Ontology causal activity model
In vertebrates, NSUN3 is the tRNA (cytidine-5-)-methyltransferase activity. It is not clear what the functional ortholog of this in Dmel

Steps, upstream to downstream:
1. CCA tRNA nucleotidyltransferase activity, enabled by CG2100 [GO_REF:0000024]
   occurs in: mitochondrion [GO_REF:0000033]
   part of: mitochondrial tRNA 3'-end processing [GO_REF:0000033]
   is constitutively upstream of step 2 (protein tRNA (cytidine-N5)-methyltransferase activity)

2. tRNA (cytidine-N5)-methyltransferase activity, enabled by protein
   input: mt:tRNA:Met-CAT
   occurs in: mitochondrial matrix
   part of: tRNA wobble cytosine modification
   provides input for step 3 (AlkB 2-oxoglutarate-dependent dioxygenase activity)

3. 2-oxoglutarate-dependent dioxygenase activity, enabled by AlkB [GO_REF:0000024]
   mt:tRNA:Met-CAT + 2-oxoglutarate(2-) (located in mitochondrial matrix) => succinate(2-) (located in mitochondrial matrix)
   occurs in: mitochondrial matrix
   part of: tRNA wobble cytosine modification [GO_REF:0000024]
   is constitutively upstream of step 4 (MetRS-m methionine-tRNA ligase activity)

4. methionine-tRNA ligase activity, enabled by MetRS-m [GO_REF:0000033]
   mt:tRNA:Met-CAT + L-methionine zwitterion (located in mitochondrial matrix) => Met-tRNA(Met)
   occurs in: mitochondrial matrix [GO_REF:0000024]
   part of: tRNA aminoacylation for protein translation [GO_REF:0000033]
Other statements:
- fMet-tRNA(fMet) (located in mitochondrial matrix)

Gene products: AlkB, CG2100, MetRS-m, mt:tRNA:Met-CAT